UMP biosynthesis via salvage pathway in Brucella suis biovar 1 (strain 1330)

Class: Pyrimidine metabolism

Sub-pathway: UMP from uracil
Step 1 of 1: Uracil phosphoribosyltransferase, gene upp (BRA1067), UniProt Q8FUZ2, EC 2.4.2.9
  UMP + diphosphate = 5-phospho-alpha-D-ribose 1-diphosphate + uracil [RHEA:13017]
  Cofactors: Mg(2+)
  Regulation: Allosterically activated by GTP.
  Function: Catalyzes the conversion of uracil and 5-phospho-alpha-D-ribose 1-diphosphate (PRPP) to UMP and diphosphate.
  Evidence for the pathway: by sequence model
